# Telisotuzumab vedotin (USAN)
KEGG drug D11344
Also called: Telisotuzumab vedotin (genetical recombination) (JAN); Telisotuzumab vedotin-tllv; Emrelis (TN)

## Properties
  Type: Antibody-drug conjugate

## Efficacy
  Antineoplastic, Anti-MET antibody

## Diseases
  Non-squamous non-small cell lung cancer (c-Met protein overexpression)

## Targets
  MET* [HSA_VAR:4233v2]

## Pathways of the targets
  EGFR tyrosine kinase inhibitor resistance (hsa01521)
  Focal adhesion (hsa04510)
  Adherens junction (hsa04520)
  Pathways in cancer (hsa05200)
  Non-small cell lung cancer (hsa05223)

## Classification
  Target-based classification of drugs > Protein kinases > Receptor tyrosine kinases (RTK) > MET family > MET* [HSA_VAR:4233v2]
  New drug approvals in the USA [br08319.html] > New molecular entities and new therapeutic biological products
  New drug approvals in the USA, Europe and Japan [br08328.html] > Approval dates by FDA, EMA and PMDA
  Pharmacogenomic biomarkers [br08341.html] > Somatic variations in targeted cancer therapies

## Comment
  Product: D11344<US>

## Cross-references
  CAS: 1714088-51-3
  PubChem: 384585322
